MNXR134699: reaction in the MetaNetX namespace

Reaction: CO2 + Tetrangomycin = 2-Decarboxytetrangomycin
Not balanced or not checked.
Compounds:
- CO2 (MNXM13; chebi:16526), CO2, charge 0, SMILES O=C=O
- Tetrangomycin (MNXM726659; keggC:C12396), C19H14O5, charge 0, SMILES CC1(O)CC(=O)C2=C(C=CC3=C2C(=O)C2=CC=CC(O)=C2C3=O)C1
- 2-Decarboxytetrangomycin (MNXM9811; seedM:cpd09190)

The same reaction in each source database:
- ModelSEED rxn04484: H+ + 2-Decarboxytetrangomycin = CO2 + Tetrangomycin
